MNXR171156: reaction in the MetaNetX namespace

Reaction: FADH2 (MNXM1105762) + NADP(+) (MNXM5) + rifamycin SV hemiaminal (MNXM746819) + H2O (WATER) = rifamycin SV (MNXM1363979) + H(+) (MNXM1) + NADPH (MNXM738702) + FADH2-C4alpha-hydroperoxide (MNXM746846)
Mass and charge balanced.
Compounds:
- FADH2 (MNXM1105762; chebi:58307), C27H33N9O15P2, charge -2, SMILES CC1=CC2=C(C=C1C)N(C[C@H](O)[C@H](O)[C@H](O)COP(=O)([O-])OP(=O)([O-])OC[C@H]1O[C@@H](N3C=NC4=C3N=CN=C4N)[C@H](O)[C@@H]1O)C1=C(N2)C(=O)NC(=O)N1
- NADP(+) (MNXM5; chebi:58349), C21H25N7O17P3, charge -3, SMILES NC(=O)C1=CC=C[N+]([C@@H]2O[C@H](COP(=O)([O-])OP(=O)([O-])OC[C@H]3O[C@@H](N4C=NC5=C4N=CN=C5N)[C@H](OP(=O)([O-])[O-])[C@@H]3O)[C@@H](O)[C@H]2O)=C1
- rifamycin SV hemiaminal (MNXM746819; chebi:142726), C37H46NO13, charge -1, SMILES CO[C@H]1/C=C/O[C@@]2(C)OC3=C(C2=O)C2=C(C(=O)C(O)(C=C2O)NC(=O)/C(C)=C\C=C\[C@H](C)[C@H](O)[C@@H](C)[C@@H](O)[C@@H](C)[C@H](OC(C)=O)[C@@H]1C)C([O-])=C3C
- H2O (WATER; mnx:WATER), H2O, charge 0, SMILES [H]O[H]
- rifamycin SV (MNXM1363979; chebi:84571), C37H46NO12, charge -1, SMILES CO[C@H]1/C=C/O[C@@]2(C)OC3=C(C2=O)C2=C(C([O-])=C3C)C(O)=C(C=C2O)NC(=O)/C(C)=C\C=C\[C@H](C)[C@H](O)[C@@H](C)[C@@H](O)[C@@H](C)[C@H](OC(C)=O)[C@@H]1C
- H(+) (MNXM1; mnx:PROTON), H, charge 1, SMILES [H+]
- NADPH (MNXM738702; chebi:57783), C21H26N7O17P3, charge -4, SMILES NC(=O)C1=CN([C@@H]2O[C@H](COP(=O)([O-])OP(=O)([O-])OC[C@H]3O[C@@H](N4C=NC5=C4N=CN=C5N)[C@H](OP(=O)([O-])[O-])[C@@H]3O)[C@@H](O)[C@H]2O)C=CC1
- FADH2-C4alpha-hydroperoxide (MNXM746846; chebi:142775), C27H33N9O17P2, charge -2, SMILES CC1=CC2=C(C=C1C)N(C[C@H](O)[C@H](O)[C@H](O)COP(=O)([O-])OP(=O)([O-])OC[C@H]1O[C@@H](N3C=NC4=C3N=CN=C4N)[C@H](O)[C@@H]1O)C1=NC(=O)NC(=O)C1(OO)N2

The same reaction in each source database:
- Rhea 58628: rifamycin SV + FADH2-C4alpha-hydroperoxide + NADPH + H(+) = rifamycin SV hemiaminal + FADH2 + NADP(+) + H2O
